Adenosylcobalamin biosynthesis in Methylibium petroleiphilum (strain ATCC BAA-1232 / LMG 22953 / PM1)

Class: Cofactor biosynthesis

Member: Cobyric acid synthase, gene cobQ (Mpe_A2304), UniProt A2SI71
  Function: Catalyzes amidations at positions B, D, E, and G on adenosylcobyrinic A,C-diamide. NH(2) groups are provided by glutamine, and one molecule of ATP is hydrogenolyzed for each amidation.
  Evidence for the pathway: by sequence model
